Caption: Schematic representation of apoptotic effects of PEAL on AGS human gastric cancer cells. PEAL activated p53 and subsequent Bax induction as well as by modulating Bcl-2 protein. The reduce MMP (ΔΨm) triggered by PEAL activates caspase 3, then the activated caspases activate Bid, and thus the Bid augments the loss of MMP (ΔΨm) through activation Bax. Through the process, PEAL induced apoptosis through mitochondrial pathway. In addition, PEAL suppressed phosphorylation of Akt that regulate the anti-apoptotic proteins. This PEAL-induced suppression of Akt may be associated with Bcl-2 suppression. Taken together, this study suggests that PEAL induced caspase-dependent apoptosis by up-regulating p53, and subsequent Bax induction as well as by modulating Bcl-2 protein, and that Akt is the critical upstream signaling that regulate the apoptotic effect of PEAL in AGS human gastric cancer cells.
Paper: Polyphenols Isolated from Allium cepa L. Induces Apoptosis by Induction of p53 and Suppression of Bcl-2 through Inhibiting PI3K/Akt Signaling Pathway in AGS Human Cancer Cells. Won Sup Lee, et al. J Cancer Prev. 2014 Mar;19(1):14-22. PMC4189478, Fig. 4
Pathway figure: Apoptotic effects of PEAL on AGS human gastric cancer cells
